Protoheme biosynthesis in Nitrosococcus oceani (strain ATCC 19707 / BCRC 17464 / JCM 30415 / NCIMB 11848 / C-107)

Class: Porphyrin-containing compound metabolism

Sub-pathway: protoheme from protoporphyrin-IX
Step 1 of 1: Ferrochelatase, gene hemH (Noc_1545), UniProt Q3JAW7, EC 4.98.1.1
  heme b + 2 H(+) = protoporphyrin IX + Fe(2+) [RHEA:22584]
  Location: Cytoplasm
  Function: Catalyzes the ferrous insertion into protoporphyrin IX.
  Evidence for the pathway: by sequence model
